biotin biosynthesis

Organism: Saccharomyces cerevisiae S288C
Source: YeastPathways SGD 22.5

Identifier: BIOTIN-SYNTHESIS-PWY
Synonyms: biosyn; biotin biosynthesis I
Pathway class: Biotin Biosynthesis
References: PMID 12658511, 18073433, 16269718, 10333520, 8117110

Summary:
Biotin (vitamin H) is an essential vitamin for all organisms. It is a cofactor for many carboxylases, including those involved in fatty acid biosynthesis, gluconeogenesis, and amino acid metabolism. The ability to synthesize biotin varies among strains of S. cerevisiae; many isolates, including the reference genome strain S288c, do not encode a complete biotin biosynthesis pathway and are incapable of growth in medium lacking biotin. In biotin-producing strains such as A364a, the genes involved in the full pathway have been putatively identified as BIO1 through BIO6. Strain S288c retains only BIO2 through BIO4 and is a biotin auxotroph; if both BIO1 and BIO6 are expressed in this strain, it regains biotin prototrophy.

The four steps of the biotin biosynthesis pathway have been elucidated in bacteria. First, KAPA synthase catalyzes the decarboxylative condensation of alanine and pimeloyl-CoA to form 7-keto-8-aminopelargonic acid (KAPA). Second, KAPA receives an amino group from S-adenosylmethionine via DAPA aminotransferase to form 7,8-diaminopelargonic acid (DAPA). Third, dethiobiotin synthetase catalyzes the ATP-dependent formation of dethiobiotin from DAPA and CO2. Lastly, biotin synthase inserts a sulfur atom between carbons C6 and C9 on dethiobiotin, forming biotin. The enzymes that catalyze these four reactions in S. cerevisiae are encoded by BIO6, BIO3, BIO4, and BIO2, respectively. Additionally, the KAPA precursor pimeloyl-CoA is presumed to be synthesized in yeast by the putative pimeloyl-CoA synthetase Bio1p.

References: [PMID 12658511][PMID 18073433][PMID 16269718][PMID 10333520][PMID 8117110]

Reaction steps:
1. H+ + pimeloyl-CoA + L-alanine => CO2 + coenzyme A + 8-amino-7-oxononanoate (EC 2.3.1.47; 7KAPSYN-RXN)
2. S-adenosyl-L-methionine + 8-amino-7-oxononanoate <=> S-adenosyl-4-methylthio-2-oxobutanoate + 7,8-diaminopelargonate (EC 2.6.1.62; DAPASYN-RXN)
   enzyme: 7,8-diamino-pelargonic acid aminotransferase, encoded by BIO3 (YNR058W)
3. CO2 + 7,8-diaminopelargonate + ATP => 3 H+ + dethiobiotin + phosphate + ADP (EC 6.3.3.3; DETHIOBIOTIN-SYN-RXN)
   enzyme: dethiobiotin synthetase, encoded by BIO4 (YNR057C)
4. 2 S-adenosyl-L-methionine + a sulfurated [sulfur carrier] + dethiobiotin + 2 reduced [2Fe-2S] ferredoxin => an unsulfurated [sulfur carrier] + biotin + 2 5'-deoxyadenosine + 2 L-methionine + 2 oxidized [2Fe-2S] ferredoxin (EC 2.8.1.6; 2.8.1.6-RXN)
   enzyme: biotin synthase, encoded by BIO2 (YGR286C)

Genes (3): BIO3, BIO4, BIO2
